iECH74115_1262: penicillin breakdown
Organism: Escherichia coli O157:H7 str. EC4115
2 reactions and 3 genes.

reaction | equation | compartment | EC | gene rule | PMID
Penicillin transport via outer membrane porin | Penicillin G [extracellular space] ⇌ Penicillin G [periplasm] | several | - | phoE [ECH74115_0286] or ompF [ECH74115_1090] or ompC [ECH74115_3353] | -
6 aminopenicillanic acid transport via outer membrane porin | 6 Aminopenicillanic acid [extracellular space] ⇌ 6 Aminopenicillanic acid [periplasm] | several | - | phoE [ECH74115_0286] or ompF [ECH74115_1090] or ompC [ECH74115_3353] | -